Organism: Homo sapiens
Source: HGNC, mainclass

Members (4):
1. RIMS1, RIMS2, RIMS3, RIMS4

Category: Regulating synaptic membrane exocytosis family